Reaction: 2-Hydroxy-4-(1-oxo-1,3-dihydro-2H-inden-2-ylidene)-but-2-enoic acid + H2O <=> 2-Formyl-1-indanone + Pyruvate
KEGG reaction R05538

Equation:
2-Hydroxy-4-(1-oxo-1,3-dihydro-2H-inden-2-ylidene)-but-2-enoic acid + H2O <=> 2-Formyl-1-indanone + Pyruvate

Compounds:
H2O (C00001, H2O)
Pyruvate (C00022, C3H4O3)
2-Hydroxy-4-(1-oxo-1,3-dihydro-2H-inden-2-ylidene)-but-2-enoic acid (C07718, C13H10O4)
2-Formyl-1-indanone (C07719, C10H8O2)

Substrate-product pairs:
2-Hydroxy-4-(1-oxo-1,3-dihydro-2H-inden-2-ylidene)-but-2-enoic acid / 2-Formyl-1-indanone (RC01410)
Pyruvate / 2-Hydroxy-4-(1-oxo-1,3-dihydro-2H-inden-2-ylidene)-but-2-enoic acid (RC01411)

Pathways:
Polycyclic aromatic hydrocarbon degradation (map00624)
Microbial metabolism in diverse environments (map01120)

Comment:
aldorase reaction
Ref.: 1. Applied and Environmental Microbiology, Mar. 1997, 819-826
